Organism: Nitratidesulfovibrio vulgaris (strain DP4) (Desulfovibrio vulgaris)

Member: 7-cyano-7-deazaguanine synthase, gene queC (Dvul_0596), UniProt A1VB03, EC 6.3.4.20
  7-carboxy-7-carbaguanine + NH4(+) + 2 ATP => 7-cyano-7-carbaguanine + 2 AMP + 2 diphosphate + 2 H(+) [RHEA:27982]
  7-carboxy-7-carbaguanine + ATP + H(+) => 7-carboxyadenylyl-7-carbaguanine + diphosphate [RHEA:85175]
  7-carboxyadenylyl-7-carbaguanine + NH4(+) => 7-amido-7-carbaguanine + AMP + 2 H(+) [RHEA:85179]
  7-amido-7-carbaguanine + ATP => 7-iminomethyladenylyl-7-carbaguanine + diphosphate [RHEA:85183]
  7-iminomethyladenylyl-7-carbaguanine => 7-cyano-7-carbaguanine + AMP + H(+) [RHEA:85187]
  Cofactors: Zn(2+)
  Evidence for the pathway: by sequence model

Pathway: 7-cyano-7-deazaguanine biosynthesis (purine metabolism) in Nitratidesulfovibrio vulgaris (strain DP4) (Desulfovibrio vulgaris).
